Ryanodine receptor 3 (gene RYR3, UniProt Q15413, HMDBP07976, locus 15q14-q15); also called Brain ryanodine receptor-calcium release channel, Brain-type ryanodine receptor, RYR-3, RyR3

Organism: Homo sapiens
Location: Membrane; Multi-pass membrane protein (Probable)
General function: Involved in calcium channel activity
Specific function: Communication between transverse-tubules and sarcoplasmic reticulum. Contraction of skeletal muscle is triggered by release of calcium ions from SR following depolarization of T-tubules
Domains: MIR (PF02815), Ion_trans (PF00520), Ins145_P3_rec (PF08709), RIH_assoc (PF08454), RYDR_ITPR (PF01365), SPRY (PF00622), RR_TM4-6 (PF06459), RyR (PF02026)

Associated metabolites:
Calcium; Magnesium

Gene Ontology:
Component: cell part; membrane; membrane part; intrinsic to membrane; integral to membrane
Function: ion channel activity; ion transmembrane transporter activity; substrate-specific transmembrane transporter activity; transmembrane transporter activity; cation channel activity; ligand-gated ion channel activity; calcium channel activity; intracellular ligand-gated ion channel activity; intracellular ligand-gated calcium channel activity; ryanodine-sensitive calcium-release channel activity; calcium ion binding; transporter activity; ion binding; binding; metal ion binding; cation binding
Process: cellular metal ion homeostasis; calcium ion transport; divalent metal ion transport; di-, tri-valent inorganic cation transport; cellular calcium ion homeostasis; transmembrane transport; cellular cation homeostasis; cellular ion homeostasis; ion homeostasis; chemical homeostasis; homeostatic process; cation transport; ion transport; regulation of biological quality; transport; establishment of localization; biological regulation

References:
PMID 7556644, PMID 9607712, PMID 9515741, PMID 9395096, PMID 7523185, PMID 8276408